Reaction catalysed:
- an 11,12-saturated fatty acyl-CoA + 2 Fe(II)-[cytochrome b5] + O2 + 2 H(+) = an (11E)-Delta(11)-fatty acyl-CoA + 2 Fe(III)-[cytochrome b5] + 2 H2O
Rhea reactions: an 11,12-saturated fatty acyl-CoA + 2 Fe(II)-[cytochrome b5] + O2 + 2 H(+) = an (11E)-Delta(11)-fatty acyl-CoA + 2 Fe(III)-[cytochrome b5] + 2 H2O (RHEA:46396)

This is EC 1.14.19.24, acyl-CoA 11-(E)-desaturase.
Class: Oxidoreductases (EC 1.-.-.-) > Acting on paired donors, with incorporation or reduction of molecular oxygen. The oxygen incorporated need not be derived from O2 (EC 1.14.-.-) > With oxidation of a pair of donors resulting in the reduction of molecular oxygen to two molecules of water (EC 1.14.19.-)
Comments:
- Involved in sex pheromone synthesis in the Lepidoptera (moths).
- The enzyme from the moth Spodoptera littoralis prefers 13:0 and 14:0 substrates.
- The product is formed by the stereospecific removal of the pro-R H at C-11 and the pro-S H at C-12. cf. EC 1.14.19.5.
- Formerly EC 1.14.99.31.
